ARRDC2 (arrestin domain containing 2)
Signalling relations curated in SPIKE. Organism: Homo sapiens.

Interacts with: KLHL8 (IP) [PMID 16713569]; WWP2 (IP) [PMID 16713569]